Bbs7: innate immunity interactions
Curated in InnateDB. Organism: Mus musculus.

- Bbs7 interacts with Ppp2ca (physical association). pull down, fibroblast, embryonic fibroblast cell line, PMID 17163575